# beta-lactamase class D OXA-22
KEGG ortholog K21276
Symbol: blaOXA-22
EC: 3.5.2.6

## Pathways
* beta-Lactam resistance (map01501)

## Functional classification
* KEGG Orthology (KO) > Brite Hierarchies > Protein families: signaling and cellular processes > Antimicrobial resistance genes
* Enzymes > 3. Hydrolases > 3.5  Acting on carbon-nitrogen bonds, other than peptide bonds > 3.5.2  In cyclic amides > 3.5.2.6  beta-lactamase
* Antimicrobial resistance genes > Gene variants > beta-Lactamase genes > Class D [MT]
* Antimicrobial resistance: KEGG signatures [br01600.html] > Signature KOs for antimicrobial resistance

## Cross-references
* COG: COG2602
* GO: 0008800 0008658

## References
* Nordmann P et al. Biochemical-genetic characterization and distribution of OXA-22, a chromosomal and inducible class D beta-lactamase from Ralstonia (Pseudomonas) pickettii. Antimicrob Agents Chemother 44:2201-4 (2000) doi:10.1128/AAC.44.8.2201-2204.2000
